Regulon: SCO7168 regulon
Organism: Streptomyces coelicolor A3(2)
Source: Abasy Atlas

Repressed targets (4):
- SCO7165, sugar-binding integral membrane transport protein: weak evidence
- SCO7166, sugar-transporter integral membrane protein: weak evidence
- SCO7167, secreted sugar-binding protein: strong evidence
- SCO7168, GntR family transcriptional regulator: strong evidence
